Cysteine
organism not stated, Comparative Toxicogenomics Database, MeSH D003545

Interactions in context:
- CDO1 protein results in increased oxidation of Cysteine (PMID 23665415)
- [CDO1 protein results in increased oxidation of Cysteine] which results in increased chemical synthesis of cysteine sulfinic acid (PMID 23665415)
- CSAD protein results in increased metabolism of Cysteine (PMID 23665415)
- MAPK14 promotes the reaction [MAPK1 results in increased susceptibility to [Methionine deficiency co-treated with Cysteine deficiency co-treated with Cadmium Chloride]] (PMID 11709198)
- MAPK1 results in increased susceptibility to [Methionine deficiency co-treated with Cysteine deficiency co-treated with Cadmium Chloride] (PMID 11709198)
- MAPK8 promotes the reaction [MAPK1 results in increased susceptibility to [Methionine deficiency co-treated with Cysteine deficiency co-treated with Cadmium Chloride]] (PMID 11709198)
- MAPK14 promotes the reaction [MAPK3 results in increased susceptibility to [Methionine deficiency co-treated with Cysteine deficiency co-treated with Cadmium Chloride]] (PMID 11709198)
- MAPK14 results in increased susceptibility to [Methionine deficiency co-treated with Cysteine deficiency co-treated with Cadmium Chloride] (PMID 11709198)
- MAPK3 results in increased susceptibility to [Methionine deficiency co-treated with Cysteine deficiency co-treated with Cadmium Chloride] (PMID 11709198)
- MAPK8 promotes the reaction [MAPK3 results in increased susceptibility to [Methionine deficiency co-treated with Cysteine deficiency co-treated with Cadmium Chloride]] (PMID 11709198)
- MAPK8 results in increased susceptibility to [Methionine deficiency co-treated with Cysteine deficiency co-treated with Cadmium Chloride] (PMID 11709198)
- Cysteine inhibits the reaction [[MB protein co-treated with Hydrogen Peroxide] results in increased oxidation of Arachidonic Acid] (PMID 3199797)
- Cysteine inhibits the reaction [MPO results in increased chemical synthesis of Troglitazone analog] (PMID 15039298)
- SLC7A5 protein affects the transport of [Methylmercury Compounds co-treated with Cysteine] (PMID 20005941)

Effects on cell and tissue processes:
- Cysteine inhibits the reaction [Tosylphenylalanyl Chloromethyl Ketone results in increased apoptotic process], in T-Lymphocytes, Cell Line, Transformed (PMID 10381628)
- Acetylcysteine inhibits the reaction [[Buthionine Sulfoximine results in decreased cell population proliferation] which results in decreased abundance of Cysteine], in T-Lymphocytes (PMID 16339532)
- [Buthionine Sulfoximine results in decreased cell population proliferation] which results in decreased abundance of Cysteine, in T-Lymphocytes (PMID 16339532)
- Cysteine inhibits the reaction [Buthionine Sulfoximine results in decreased cell population proliferation], in T-Lymphocytes (PMID 16339532)
- Cysteine inhibits the reaction [[Buthionine Sulfoximine results in decreased cell population proliferation] which results in decreased abundance of Cysteine], in T-Lymphocytes (PMID 16339532)
- Cysteine inhibits the reaction [Tosylphenylalanyl Chloromethyl Ketone results in decreased cell population proliferation], in T-Lymphocytes, Cell Line, Transformed (PMID 10381628)
- Cysteine results in increased membrane lipid catabolic process (PMID 9928448)
- Melatonin inhibits the reaction [Cysteine results in increased membrane lipid catabolic process] (PMID 9928448)
